MNXR189024: Xanthosine hydrolase

Reaction: xanthosine (MNXM1103769) + H2O (WATER) = D-ribose (MNXM1108051) + xanthine (MNXM174)
Mass and charge balanced.
EC numbers: 3.2.2.1 (purine nucleosidase); 3.2.2.8 (ribosylpyrimidine nucleosidase)

The same reaction in each source database:
- BiGG XTSNH (Xanthosine hydrolase): D-Ribose + Xanthine = H2O H2O + Xanthosine
- KEGG R02143 (xanthosine ribohydrolase): Xanthosine + H2O <=> Xanthine + D-Ribose
- MetaCyc RXN0-363: xanthosine + H2O => D-ribofuranose + xanthine
- Rhea 27994: xanthosine + H2O = D-ribose + xanthine
- ModelSEED rxn01545 (Xanthosine ribohydrolase; R02143; Xanthosine hydrolase): H2O + Xanthosine = D-Ribose + XAN
- ModelSEED rxn32246 (RXN0-363; Xanthosine hydrolase; Xanthosine ribohydrolase; rxn1424_p): H2O + Xanthosine = D-Ribose + XAN
- VMH XTSNH: Water + xanthosine => Xanthine + D-ribose
